Molecular signaling pathways affected by electrical stimulation (ES) of peripheral nerves
Emerging role of extracellular vesicles and exogenous stimuli in molecular mechanisms of peripheral nerve regeneration. Yara Izhiman, et al. Front Cell Neurosci. 2024;18(NA). PMC10989355, F4

Overview of the molecular signaling pathways affected by electrical stimulation (ES) of peripheral nerves. ES activates the Trk and Ca2+ receptors, initiating the cAMP signaling pathway, which, in turn, upregulates the transcription of growth factors and cytoskeletal proteins to promote axonal outgrowth. The PI3K/Akt and RAS/ERK signaling pathways further contribute by activating the transcription factor CREB, which subsequently leads to an increase in the secretion of growth factors

Automatic matches of the figure's words to Homo sapiens gene names (unchecked): BDNF, GDNF, NGF
